Pathway figure: Mechanisms ensuring genomic integrity in skin stem cells
Paper: Development and Homeostasis of the Skin Epidermis. Panagiota A. Sotiropoulou, et al. Cold Spring Harb Perspect Biol. 2012 Jul;4(7):a008383. PMC3385954, F4
Candidate Homo sapiens genes, from OCR of the figure and alias matching: H2AX, ATM, CHEK2, TP53, TP63, TP73, PRKDC, BCL2, PMAIP1, BBC3

Caption: Mechanisms ensuring genomic integrity in skin stem cells. Upon DNA damage, hair follicle bulge stem cells initiate the DNA damage response pathway, but because of higher levels of antiapoptotic Bcl-2 and DNA-PK (red arrows), they exhibit lower DNA damage–induced cell death, accelerated DNA repair, faster attenuation of p53 stabilization, and inhibition of apoptosis.
